Organism: Roseiflexus sp. (strain RS-1)

Member: Cobalt transport protein CbiM, gene cbiM (RoseRS_0560), UniProt A5UQS9
  Location: Cell membrane; Multi-pass membrane protein
  Function: Part of the energy-coupling factor (ECF) transporter complex CbiMNOQ involved in cobalt import.
  Evidence for the pathway: by sequence model

Sub-pathway: adenosylcobalamin from cob(II)yrinate a,c-diamide
Step 7 of 7: Adenosylcobinamide-GDP ribazoletransferase, gene cobS (RoseRS_4584), UniProt A5V212, EC 2.7.8.26
  alpha-ribazole + adenosylcob(III)inamide-GDP = adenosylcob(III)alamin + GMP + H(+) [RHEA:16049]
  alpha-ribazole 5'-phosphate + adenosylcob(III)inamide-GDP = adenosylcob(III)alamin 5'-phosphate + GMP + H(+) [RHEA:23560]
  Cofactors: Mg(2+)
  Location: Cell membrane; Multi-pass membrane protein
  Evidence for the pathway: by sequence model

Pathway: adenosylcobalamin biosynthesis (cofactor biosynthesis) in Roseiflexus sp. (strain RS-1).
